MNXR184677: 2-haloacid dehalogenase (configuration-inverting)

Reaction: S-2-Haloacids (MNXM681241) + H2O (WATER) = Halide (MNXM727919) + (R)-2-Hydroxyacid (MNXM729444)
Not balanced or not checked.
Compounds:
- S-2-Haloacids (MNXM681241; seedM:cpd28123), C2H2O2*2, charge 0, SMILES [*]C([*])C(=O)O
- H2O (WATER; mnx:WATER), H2O, charge 0, SMILES [H]O[H]
- Halide (MNXM727919; seedM:cpd11684), *, charge 0, SMILES [*]
- (R)-2-Hydroxyacid (MNXM729444; seedM:cpd12118), C2H2O3*, charge -1, SMILES [*][C@@H](O)C(=O)[O-]
EC numbers: 3.8.1.10 (2-haloacid dehalogenase (configuration-inverting))

The same reaction in each source database:
- ModelSEED rxn42567: H2O + S-2-Haloacids = H+ + Halide + (R)-2-Hydroxyacid
